A mathematical model

Compartments: Cytosol1; Cytosol2; Extracellular; PlasmaMembrane1; PlasmaMembrane2

Species
- Cell 2 K Channel W Gate (Closed): symbol w2_c; in PlasmaMembrane2; initial 1
- Calcium [Extracellular]: symbol Ca_Ext; initial 2000
- Cell 1 Synaptic Conductance: symbol s1; in Extracellular; initial 0
- Cell 2 Synaptic Conductance: symbol s2; in Extracellular; initial 0
- Cell 1 K Channel W Gate (Open): symbol w1_o; in PlasmaMembrane1; initial 0
- Calcium [Cytosol1]: symbol Ca_Cyt1; initial 0.1
- Cell 2 K Channel W Gate (Open): symbol w2_o; in PlasmaMembrane2; initial 0
- Calcium [Cytosol2]: symbol Ca_Cyt2; initial 0.1
- Potassium [Extracellular]: symbol K_Ext; initial 3000
- Potassium [Cytosol1]: symbol K_Cyt1; initial 143000
- Potassium [Cytosol2]: symbol K_Cyt2; initial 143000
- Cell 1 K Channel W Gate (Closed): symbol w1_c; in PlasmaMembrane1; initial 1

Reactions
1. w2 gate reaction: Cell 2 K Channel W Gate (Closed) <=> Cell 2 K Channel W Gate (Open)
   rate = (phi2 * (winf2 - w2_o) / tauw2)
   with tauw2 = (2.0 / (exp(((V2 - v3b) / (2.0 * v4b))) + exp( - ((V2 - v3b) / (2.0 * v4b))))), phi2 = 100, winf2 = (0.5 * (1.0 + ((exp(((V2 - v3b) / v4b)) - exp( - ((V2 - v3b) / v4b))) / (exp(((V2 - v3b) / v4b)) + exp( - ((V2 - v3b) / v4b)))))) molecules.um-2, v3b = -5 mV, v4b = 10 mV
   in PlasmaMembrane2
2. w1 gate reaction: Cell 1 K Channel W Gate (Closed) <=> Cell 1 K Channel W Gate (Open)
   rate = (phi1 * (winf1 - w1_o) / tauw1)
   with tauw1 = (2.0 / (exp(((V1 - v3a) / (2.0 * v4a))) + exp( - ((V1 - v3a) / (2.0 * v4a))))), phi1 = 100, winf1 = (0.5 * (1.0 + ((exp(((V1 - v3a) / v4a)) - exp( - ((V1 - v3a) / v4a))) / (exp(((V1 - v3a) / v4a)) + exp( - ((V1 - v3a) / v4a)))))) molecules.um-2, v4a = 10 mV, v3a = -5 mV
   in PlasmaMembrane1
3. s1 kinetics: (nothing) => Cell 1 Synaptic Conductance
   rate = ((alpha1 * sinf1 * (1.0 - s1)) - (beta1 * s1))
   with beta1 = ((betafast1 * (t < tbeta1)) + (betaslow1 * (t > tbeta1))) molecules.um-2.uM-1.s-1, sinf1 = (1.0 / (1.0 + exp( - ((V1 - thetasyn1) / ksyn1)))), alpha1 = 3000, betafast1 = 1000 molecules.um-2.uM-1.s-1, betaslow1 = 100 molecules.um-2.uM-1.s-1, tbeta1 = 0.8 s, thetasyn1 = 20 mV, ksyn1 = 2 mV
   in PlasmaMembrane1
4. s2 kinetics: (nothing) => Cell 2 Synaptic Conductance
   rate = ((alpha2 * sinf2 * (1.0 - s2)) - (beta2 * s2))
   with sinf2 = (1.0 / (1.0 + exp( - ((V2 - thetasyn2) / ksyn2)))), beta2 = ((betafast2 * (t < tbeta2)) + (betaslow2 * (t > tbeta2))) molecules.um-2.uM-1.s-1, alpha2 = 3000, tbeta2 = 0.8 s, betaslow2 = 100 molecules.um-2.uM-1.s-1, betafast2 = 1000 molecules.um-2.uM-1.s-1, thetasyn2 = 20 mV, ksyn2 = 2 mV
   in PlasmaMembrane2
5. K Current 1: Potassium [Extracellular] <=> Potassium [Cytosol1]
   modifier: Cell 1 K Channel W Gate (Open)
   rate = ((I / (carrierValence * _F_)) * unitFactor)
   with carrierValence = 1 1, unitFactor = (1.0E9 / 1.0) uM.um3.C.s-1.pA-1.mol-1, gK1 = 0.08 1.0E-9 A2.s3.item-1.kg-1.m-2, VK1 = -84 mV
   in PlasmaMembrane1
6. Syn1 Current
   modifier: Cell 2 Synaptic Conductance
   rate = 0.0
   with carrierValence = 0 1, gsyn1 = 0.005 1000000 A2.s3.kg-1.m-1.mol-1, Vsyn1 = -80 mV
   in PlasmaMembrane1
7. Syn2 Current
   modifier: Cell 1 Synaptic Conductance
   rate = 0.0
   with carrierValence = 0 1, gsyn2 = 0.005 1000000 A2.s3.kg-1.m-1.mol-1, Vsyn2 = -80 mV
   in PlasmaMembrane2
8. Applied Current 1
   rate = 0.0
   with carrierValence = 0 1
   in PlasmaMembrane1
9. K Current 2: Potassium [Extracellular] <=> Potassium [Cytosol2]
   modifier: Cell 2 K Channel W Gate (Open)
   rate = ((I / (carrierValence * _F_)) * unitFactor)
   with carrierValence = 1 1, unitFactor = (1.0E9 / 1.0) uM.um3.C.s-1.pA-1.mol-1, VK2 = -84 mV, gK2 = 0.08 1.0E-9 A2.s3.item-1.kg-1.m-2
   in PlasmaMembrane2
10. Ca Current 2: Calcium [Extracellular] <=> Calcium [Cytosol2]
   rate = ((I / (carrierValence * _F_)) * unitFactor)
   with carrierValence = 2 1, unitFactor = (1.0E9 / 1.0) uM.um3.C.s-1.pA-1.mol-1, gCa2 = 0.08, VCa2 = 120 mV, minf2 = (0.5 * (1.0 + ((exp(((V2 - v1b) / v2b)) - exp( - ((V2 - v1b) / v2b))) / (exp(((V2 - v1b) / v2b)) + exp( - ((V2 - v1b) / v2b)))))), v1b = -1.2 mV, v2b = 18 mV
   in PlasmaMembrane2
11. Leak Current 2
   rate = 0.0
   with carrierValence = 0 1, gL2 = 0.01 nS.um-2, VL2 = -60 mV
   in PlasmaMembrane2
12. Applied Current 2
   rate = 0.0
   with carrierValence = 0 1
   in PlasmaMembrane2
13. Ca Current 1: Calcium [Extracellular] <=> Calcium [Cytosol1]
   rate = ((I / (carrierValence * _F_)) * unitFactor)
   with carrierValence = 2 1, unitFactor = (1.0E9 / 1.0) uM.um3.C.s-1.pA-1.mol-1, gCa1 = 0.08, VCa1 = 120 mV, minf1 = (0.5 * (1.0 + ((exp(((V1 - v1a) / v2a)) - exp( - ((V1 - v1a) / v2a))) / (exp(((V1 - v1a) / v2a)) + exp( - ((V1 - v1a) / v2a)))))), v2a = 18 mV, v1a = -1.2 mV
   in PlasmaMembrane1
14. Leak Current 1
   rate = 0.0
   with carrierValence = 0 1, VL1 = -60 mV, gL1 = 0.01 nS.um-2
   in PlasmaMembrane1

This is Morris-Lecar Mutual Inhibition (Virtual Cell model, repository virtualcell/vcdb).



Demonstrates how fast inhibition leads to antiphase behavior (for t<0.8s, beta=1000/s) and slow inhibition leads to in-phase behavior (for t>0.8s, beta=100/s).  SurfToVol_PlasmaMembrane1 and SurfToVol_PlasmaMembrane2 were changed to 1806 to cancel out KMOLE in the equations for s1 and s2 kinetics.  Described in 6.3 and illustrated in Figure 6.7.